Pathway figure: Anatomy of an mRNA
Paper: RNA Control in Pain: Blame it on the Messenger. June Bryan I. de la Peña, et al. Wiley Interdiscip Rev RNA. ;10(6):e1546-e1546. PMC7721054, Figure 2 –
Possible Homo sapiens genes, matched automatically to the figure's text: EIF4E, ELF3, ELF2

Caption: (A) Anatomy of an mRNA. mRNAs are typically capped (black ball). Immediately afterwards is a 5’ untranslated region (UTR) rendered here with a secondary structure that can modulate translation efficiency or mediate bypass of general translation factors. The coding sequences (CDS) contain the primary sequence of the polypeptide that results from translation. This is followed by a 3’ UTR rich in regulatory elements decoded by trans-acting RNAs (e.g. miRNAs) and RNA-binding proteins (RBPs). Most mRNA have a poly(A) tail at the 3’ end. (B) Regulation of cap-dependent translation initiation. The eIF4F complex containing eIF4A, eIF4E, and eIF4G recruits eIF3 and ribosomes to scan the mRNA for a suitable start codon. This process is controlled by MAPK kinases such as ERK that act via MNK to phosphorylate eIF4E. A second pathway controls eIF4E activity through mTORC1 which phosphorylates 4EBPs preventing their association and sequestration of eIF4E. Additionally, the association of eIF4G and the poly(A) binding protein (PAB) stimulates the efficiency of translation initiation. (C) An overview of eIF2α-dependent translation. Upstream kinases control the activity of eIF2. Phosphorylation of the α subunit inhibits the guanine nucleotide exchange factor eIF2B, resulting in bulk translational inhibition.
